8 reactions in ModelSEED biochemistry, ordered through shared intermediates.

1. ATP + GLCN <=> ADP + H+ + 6-Phospho-D-gluconate
  ATP:D-Gluconate 6-phosphotransferase, rxn01275; EC 2.7.1.12; dG'0 -3.6 +/- 1.5 kcal/mol (dGPredictor)
2. NAD + GLCN <=> NADH + H+ + 5-Dehydrogluconate
  D-Gluconate:NAD+ 5-oxidoreductase, rxn01276; EC 1.1.1.69; dG'0 1.7 +/- 1.9 kcal/mol (dGPredictor)
3. NADP + GLCN <=> NADPH + H+ + 5-Dehydrogluconate
  D-Gluconate:NADP+ 5-oxidoreductase, rxn01278; EC 1.1.1.69; dG'0 1.7 +/- 1.9 kcal/mol (dGPredictor)
4. NAD + L-Idonate <=> NADH + H+ + 5-Dehydrogluconate
  L-Idonate:NAD oxidoreductase, rxn03953; EC 1.1.1.264, 1.1.1.366; dG'0 6.4 +/- 0.3 kcal/mol (eQuilibrator)
5. NADP + L-Idonate <=> NADPH + H+ + 5-Dehydrogluconate
  L-idonate:NADP oxidoreductase, rxn03954; EC 1.1.1.128, 1.1.1.264; dG'0 6.4 +/- 0.3 kcal/mol (eQuilibrator)
6. L-Idonate + NAD-P-OR-NOP <=> H+ + 5-Dehydrogluconate + NADH-P-OR-NOP
  L-idonate 5-dehydrogenase, rxn16877; EC 1.1.1.264
7. GLCN + NAD-P-OR-NOP <=> H+ + 5-Dehydrogluconate + NADH-P-OR-NOP
  5-keto-D-gluconate 5-reductase, rxn19797; EC 1.1.1.69
8. GLCN + NAD-P-OR-NOP <=> H+ + NADH-P-OR-NOP
  unnamed reaction, rxn44679; EC 1.1.1.69

Name of this MetaCyc pathway: L-idonate degradation
Classes: Sugar Acid Degradation; Sugar Derivative Degradation; Carboxylate Degradation; Secondary Metabolite Degradation; Degradation/Utilization/Assimilation
Contained in: ketogluconate metabolism
Contains: D-gluconate degradation